FAM210B inhibits the proliferation and metastasis of lung adenocarcinoma via interacting with TOM70 and promoting IFNA/B production
FAM210B activates STAT1/IRF9/IFIT3 axis by upregulating IFN-α/β expression to impede the progression of lung adenocarcinoma. Xuejuan Gao, et al. Cell Death Dis. 2025 Dec;16(1). PMC11791038, F7

When FAM210B is overexpressed in LUAD cells, it interacts with TOM70, leading to the phosphorylation and nuclear translocation of IRF3. This activation of IRF3 enhances the expression and secretion of IFN-α/β, which then binds to its receptor and activates the STAT1/IRF9 pathway. As a result, the expression of ISGs like IFIT3, MDA-5, and RIG-I is induced, which in turn suppresses LUAD cell proliferation, migration, and invasion. Elevated levels of MDA-5 and RIG-I further stimulate the innate immune response, with FAM210B playing a role in amplifying IFN-α/β expression

Text mining of the figure suggests these Homo sapiens genes: MAVS, MIMS2, IRF3, STAT1, IRF9, IFIT3
